FMN reductase (ssuE, b0937, UniProt P80644); also called Sulfate starvation-induced protein 4, SSI4

Organism: Escherichia coli K-12 MG1655
EC: 1.5.1.38
General function: Involved in FMN reductase activity
Specific function: Catalyzes an NAD(P)H-dependent reduction of FMN, but is also able to reduce FAD or riboflavin

Metabolites
Aldehyde; Alkanesulfonate; Flavin Mononucleotide; FMNH; FMNH(2); Formaldehyde; Hydrogen ion; Methanesulfonate; NAD; NADH; NADP; NADPH; Oxygen; Sulfite; Water

References
PMID 9278503, PMID 10480865, PMID 16738553, PMID 8905232, PMID 8774726, PMID 10506196